MNXR172579: tryptophan synthase (indole-salvaging)

Reaction: O-phospho-L-serine (MNXM1094062) + indole (MNXM735090) = L-tryptophan (MNXM741553) + phosphate (MNXM9)
Mass and charge balanced.
Compounds:
- O-phospho-L-serine (MNXM1094062; chebi:57524), C3H6NO6P, charge -2, SMILES [NH3+][C@@H](COP(=O)([O-])[O-])C(=O)[O-]
- indole (MNXM735090; chebi:16881), C8H7N, charge 0, SMILES C1=CC2=C(C=C1)NC=C2
- L-tryptophan (MNXM741553; chebi:57912), C11H12N2O2, charge 0, SMILES [NH3+][C@@H](CC1=CNC2=C1C=CC=C2)C(=O)[O-]
- phosphate (MNXM9; chebi:43474), HO4P, charge -2, SMILES [H]OP(=O)([O-])[O-]
EC numbers: 4.2.1.122 (tryptophan synthase (indole-salvaging))

The same reaction in each source database:
- SABIO-RK 14751: O-Phospho-L-serine + Indole = Phosphate + L-Tryptophan
